TB22.2 (Esterase Rv3036c, I6YF08), Mycobacterium tuberculosis H37Rv
============================================================

Lipid metabolism enzyme curated in SwissLipids (SLP:000001444). Curated reactions: 3.

- acetyl ester + H2O => aliphatic alcohol + H+ + acetate [RHEA:12958]
- H2O + butanoate ester => aliphatic alcohol + H+ + butyrate [RHEA:47349]
- H2O + hexanoate ester => aliphatic alcohol + hexanoate + H+ [RHEA:47353]